# RACGAP1
Type: protein
Organism: Homo sapiens
Identifier: Q9H0H5
Protein name: Rac GTPase-activating protein 1

Curated causal relations that act on it:
1. AURKB (Aurora kinase B) up-regulates the activity of RACGAP1 by phosphorylation at Thr186 (KREKRRStSRQFVDG), Ser144 (NAGNKRLsTIDESGS), Thr145 (AGNKRLStIDESGSI), Ser387 (ETGLYRIsGCDRTVK), Ser187 (REKRRSTsRQFVDGP), Ser185 (KKREKRRsTSRQFVD).
  Evidence (PMID 14744859; Homo sapiens, HeLa cell): It was found that the 5A fragment in which five Ser/Thr residues were substituted with Ala (S144A/T145A/S185A/T186A/S187A) fully prevented phosphorylation (Fig. 5B), confirming that Aurora B primarily phosphorylates five Ser/Thr residues in the basic region of MgcRacGAP.   the strong phosphorylation of the basic region of MgcRacGAP by Aurora B kinase was demonstrated, and this phosphorylation prevents the inhibition of MgcRacGAP GAP activity by PRC1
  Evidence (PMID 12689593; Homo sapiens, HeLa cell): We also report that aurora b phosphorylates mgcracgap on serine residues and that this modification induces latent gap activity toward rhoa in vitro.
2. PLK1 (Serine/threonine-protein kinase PLK1) up-regulates RACGAP1 by phosphorylation at Ser157 (GSILSDIsFDKTDES), Ser170 (ESLDWDSsLVKTFKL), Ser214 (AVDQGNEsIVAKTTV), Thr260 (QPWNSDStLNSRQLE).
  Evidence (PMID 19468302; Homo sapiens): Tandem mass spectrometry analysis of a purified hscyk-4 fragment (hscyk-4n) phosphorylated by plk1 in vitro identified four major sites (s157, s170, s214, and s260 plk1 phosphorylation of hscyk-4 localizes ect2 at the midzone and stimulates rhoa-dependent contractile ring assembly at the equatorial cortex.
3. PPP2CA (Serine/threonine-protein phosphatase 2A catalytic subunit alpha isoform) down-regulates RACGAP1 by dephosphorylation at Ser387 (ETGLYRIsGCDRTVK), Thr588 (PEHQLLKtPSSSSLS).
  Evidence (PMID 18201571; Homo sapiens): We report here that (i) mgcracgap is phosphorylated by aurora b and cdk1, (ii) pp2a dephosphorylates aurora b and cdk1 phosphorylated sites and (iii) inhibition of pp2a abrogates mgcracgap/ect2 interaction. Therefore, pp2a may regulate cytokinesis by dephosphorylating mgcracgap and its interacting partners.